L-arginine degradation via ADI pathway in Streptococcus pyogenes serotype M6 (strain ATCC BAA-946 / MGAS10394)

Class: Amino-acid degradation

Member: Arginine regulator, gene argR1 (M6_Spy1298), UniProt Q5XAY0
  Location: Cytoplasm
  Function: Regulates the transcription of the arc operon, involved in arginine catabolism.

Sub-pathway: carbamoyl phosphate from L-arginine
Step 1 of 2: Arginine deiminase, gene arcA (M6_Spy1296), UniProt Q5XAY2, EC 3.5.3.6
  L-arginine + H2O = L-citrulline + NH4(+) [RHEA:19597]
  Location: Cytoplasm
Step 2 of 2: Ornithine carbamoyltransferase, catabolic, gene arcB (M6_Spy1294), UniProt Q5XAY4, EC 2.1.3.3
  carbamoyl phosphate + L-ornithine = L-citrulline + phosphate + H(+) [RHEA:19513]
  Location: Cytoplasm
